Polycystic Ovary Syndrome (PCOS)-Specific Risk Appraisal of the Sunscreen Ultraviolet (UV) Filters (Oxybenzone/Octinoxate)
Polycystic Ovary Syndrome (PCOS)-Specific Risk Appraisal of the Sunscreen Ultraviolet (UV) Filters (Oxybenzone/Octinoxate). Sulagna Dutta, et al. Toxics. 2025 Nov;13(11). PMC12656294, F1

Pathways linking sunscreen ultraviolet (UV) filters to polycystic ovary syndrome (PCOS)-specific outcomes: (A) Oxybenzone and octinoxate enter the body through dermal absorption, inhalation of sprays, or ingestion of contaminated seafood and water, with high systemic absorption, bioaccumulation, and transplacental transfer; (B) Mechanistic disruptions include steroidogenic enzyme interference, estrogenic/anti-androgenic receptor activity, thyroid hormone imbalance, oxidative stress with mitochondrial dysfunction, vitamin D pathway modulation, and epigenetic reprogramming; (C) These pathways converge on PCOS pathophysiology, leading to hyperandrogenism, disrupted folliculogenesis and anovulation, adipokine imbalance with insulin resistance (IR), vitamin D deficiency, and potential transgenerational susceptibility
